MNXR94676: 1,2 diacylglycerol transport via flipping (periplasm to cytoplasm, n-C14:0)

Reaction: 1,2 ditetradecanoylglycerol [side 1] = 1,2 ditetradecanoylglycerol [side 2]
Mass and charge balanced. Transport between compartments.
Compounds:
- 1,2 ditetradecanoylglycerol (MNXM2902; chebi:83320), C31H60O5, charge 0, SMILES CCCCCCCCCCCCCC(=O)OCC(CO)OC(=O)CCCCCCCCCCCCC

The same reaction in each source database:
- BiGG 12DGR140tipp (1,2 diacylglycerol transport via flipping (periplasm to cytoplasm, n-C14:0)): 1,2-Diacyl-sn-glycerol (ditetradecanoyl, n-C14:0) [cytosol] = 1,2-Diacyl-sn-glycerol (ditetradecanoyl, n-C14:0) [periplasm]
- ModelSEED rxn07913 (1,2 diacylglycerol transport via flipping (periplasm to cytoplasm, n-C14:0); 1,2 diacylglycerol transport via flipping (n-C14:0); 12DGR140tipp): 1,2-Diacyl-sn-glycerol ditetradecanoyl [outside] = 1,2-Diacyl-sn-glycerol ditetradecanoyl [inside]
